Pathway figure: AXL kinase as a novel target for cancer therapy
Paper: AXL kinase as a novel target for cancer therapy. Xiaoliang Wu, et al. Oncotarget. 2014 Oct;5(20):9546-9563. PMC4259419, F2
Automatic matches of the figure's words to Homo sapiens gene names (unchecked): EGFR, AXL, GRB2, GAST

Caption: (A) EGFR TKI sensitive cells are EGFR signal dependent in survival and proliferation. (B) EGFR and AXL collectively regulate survival and proliferation in acquired EGFR TKI resistant cells. (C) A switch from an EGFR pathway dependent signal transduction pattern to an AXL/MET complex dependent pattern plays critical roles in acquired EGFR TKI resistance correlated EMT. AXL/MET over-expression, GAS6/HGF up-regulation, MET amplification, and AXL/MET might mediate uncoupling of EGFR activity from its kinase function and are reported causes of this switch to EGFR signaling independence.
